Organism: Latilactobacillus sakei (Lactobacillus sakei)

Sub-pathway: CO(2) and NH(3) from carbamoyl phosphate
Step 1 of 1: Carbamate kinase, gene arcC, UniProt O53090, EC 2.7.2.2
  hydrogencarbonate + NH4(+) + ATP = carbamoyl phosphate + ADP + H2O + H(+) [RHEA:10152]
  Location: Cytoplasm

Pathway: carbamoyl phosphate degradation (metabolic intermediate metabolism) in Latilactobacillus sakei (Lactobacillus sakei).
